Automatic matches of the figure's words to Homo sapiens gene names (unchecked): EGFR, 100187907, BCR, KIT, PDK1

Caption: A scheme showing the major therapeutic strategies aimed at blocking growth factor signaling in cancer. The strategies include monoclonal antibodies (mAbs) against the GFs and their receptors, soluble receptors (TRAPs): small molecule tyrosine kinase inhibitors (TKIs), blockers of heat shock proteins (HSPs), antagonists of specific signaling pathway proteins, as well as inhibitors of histone deacetylases (HDACs) and methyl-transferase (MTase). Also represented are cytotoxic treatments. Examples of drugs are shown in yellow boxes; therapeutic agents that were approved for clinical use are highlighted in red, and targets are shown in parentheses. See details of signaling pathways in .
Paper: Roles for Growth Factors in Cancer Progression. Esther Witsch, et al. Physiology (Bethesda). ;25(2):85-101. PMC3062054, F4
Pathway figure: Roles for Growth Factors in Cancer Progression
